A compound

Properties
Formula: C14H19NO5
Exact mass: 281.1263
Mol weight: 281.30

Classification
Phytochemical compounds > Alkaloids > Alkaloids derived from lysine > Piperidine alkaloids

This compound is Harzianopyridone.
KEGG compound C10150

Cross-references
CAS: 126637-69-2
PubChem: 12336
ChEBI: 5628
KNApSAcK: C00002044
J-GLOBAL: J423.404I
